RPA1: innate immunity interactions
Curated in InnateDB. Organism: Homo sapiens.

Phosphorylated AICDA physically associates with RPA1 (physical association). coimmunoprecipitation, B cell, PMID 16251902